Inner membrane protein YbjJ (ybjJ, b0845, UniProt P75810)

Organism: Escherichia coli K-12 MG1655
General function: transmembrane transport

Gene Ontology:
Function: integral component of membrane; plasma membrane; transmembrane transport